Curated chemical-gene interactions, Comparative Toxicogenomics Database
Organism: Gallus gallus

The compound results in increased expression of mRNA:
- ABCB1, CYP1A4 (PMID 28082229)

Effects on cell and tissue processes:
- the compound affects xenobiotic metabolic process, in Plasma (PMID 28082229)
- [the compound affects xenobiotic metabolic process] which results in decreased abundance of Enrofloxacin, in Plasma (PMID 28082229)

Compound: Fumonisins (MeSH D037341)
